Acetyl-CoA biosynthesis in Methanosarcina thermophila

Class: Metabolic intermediate biosynthesis

Sub-pathway: acetyl-CoA from acetate
Step 1 of 2: Acetate kinase, gene ackA, UniProt P38502, EC 2.7.2.1
  acetate + ATP = acetyl phosphate + ADP [RHEA:11352] PMID:11562377, PMID:15647264, PMID:15774882, PMID:17999468, PMID:2844814, PMID:8226623
  Cofactors: Mg(2+), Mn(2+)
  Regulation: Inhibited by diethylpyrocarbonate, hydroxylamine and phenylglyoxal.
  Location: Cytoplasm
  Evidence for the pathway: by sequence model
Step 2 of 2: Phosphate acetyltransferase, gene pta, UniProt P38503, EC 2.3.1.8
  acetyl-CoA + phosphate = acetyl phosphate + CoA [RHEA:19521]
  Location: Cell membrane; Peripheral membrane protein
